Relations of Homo sapiens VEGFC in Comparative Toxicogenomics Database, through Pathway Commons
Pathway Commons computed the links between genes from records about chemicals. Many just mean that two genes share a chemical or a treatment in the cited papers.

VEGFC controls expression of CCNE2; CDK2; CDKN1B; PTGS2.
VEGFC has its expression controlled by IL10 [PMID 16173061]; INS [PMID 28628672]; NOG [PMID 27188386]; RALA; TGFB1 [PMID 30165855].
VEGFC is affected by 1-chloro-2,4-dinitrobenzene [PMID 25617811]; 17beta-estradiol [PMID 30165855, 31614463]; 2-palmitoylglycerol [PMID 37199045]; 3-isobutyl-1-methyl-7H-xanthine [PMID 28628672]; 8-Br-cAMP [PMID 22079614]; 9-cis-retinoic acid [PMID 15982314]; AM-251 [PMID 26467187]; Arsenic [PMID 32525701]; Arsenic Trioxide [PMID 19099632, 19804631, 26705709, 32645343]; Copper [PMID 24690739, 25167922, 30911355]; JWH-133 [PMID 26467187]; N(alpha)-methyl-L-tryptophan [PMID 31054353]; NS-398 [PMID 24184161]; S-(1,2-dichlorovinyl)-L-cysteine [PMID 35811015]; aflatoxin B1 [PMID 22100608]; all-trans-4-oxoretinoic acid [PMID 15982314]; all-trans-retinoic acid [PMID 15982314, 16788091]; androgen [PMID 16964283]; arachidonyl-2'-chloroethylamide [PMID 26467187]; aristolochic acid A [PMID 33212167]; benzo[a]pyrene [PMID 22228805, 22610609, 27901495, 32234424]; benzo[a]pyrene diol epoxide I [PMID 19150397]; berberine [PMID 26478571]; bis(2-chloroethyl) sulfide [PMID 25102026]; bisphenol A [PMID 25181051, 28628672, 30951980, 31715268].
VEGFC is affected by bisphenol F [PMID 31601247]; butanal [PMID 26079696]; cadmium atom [PMID 35301059]; chelator [PMID 30911355]; cobalt dichloride [PMID 19320972, 19376846]; crocidolite asbestos [PMID 18687144]; dexamethasone [PMID 28628672]; dioxygen [PMID 24292262, 26516004]; disodium selenite [PMID 24383545]; disulfiram [PMID 24690739]; dorsomorphin [PMID 27188386]; doxorubicin [PMID 29803840]; fonofos [PMID 22847954]; formaldehyde [PMID 25617811]; fulvestrant [PMID 31601247]; genistein [PMID 22228119]; hydrogen chloride [PMID 15046208]; indometacin [PMID 28628672]; isotretinoin [PMID 15982314]; lipopolysaccharide [PMID 25613284, 35811015]; methylparaben [PMID 31745603]; minocycline [PMID 24292262]; nickel dichloride [PMID 17312168]; nimesulide [PMID 18509974]; organoselenium compound [PMID 25167922].
VEGFC is affected by oxaliplatin [PMID 18790786]; ozone [PMID 31476115]; parathion [PMID 22847954]; poly(ethylene glycol) [PMID 24888373]; prostaglandin E2 [PMID 18509974]; rotenone [PMID 29955902]; silicon dioxide [PMID 23806026, 25895662]; sodium arsenite [PMID 34032870]; sodium dodecyl sulfate [PMID 25617811]; sulprostone [PMID 20335389]; sunitinib [PMID 18669461, 31533062]; tebuconazole [PMID 26852204]; temozolomide [PMID 31758290]; terbufos [PMID 22847954]; tert-butyl hydroperoxide [PMID 15336504, 17200665]; thalidomide [PMID 29699374]; theophylline [PMID 16083514]; trichostatin A [PMID 24935251]; triclosan [PMID 30510588]; troglitazone [PMID 20846491, 28973697]; valproic acid [PMID 22045034, 24935251, 29154799]; vorinostat [PMID 26272509, 27188386].